Short/branched chain specific acyl-CoA dehydrogenase, mitochondrial (gene ACADSB, UniProt P45954, HMDBP01613, locus 10q26.13); also called 2-MEBCAD, 2-methyl branched chain acyl-CoA dehydrogenase, 2-methylbutyryl-CoA dehydrogenase, 2-methylbutyryl-coenzyme A dehydrogenase, SBCAD

Organism: Homo sapiens
EC: 1.3.8.1, 1.3.8.5
Location: Mitochondrion matrix
General function: Involved in acyl-CoA dehydrogenase activity
Specific function: Has greatest activity toward short branched chain acyl-CoA derivative such as (s)-2-methylbutyryl-CoA, isobutyryl-CoA, and 2-methylhexanoyl-CoA as well as toward short straight chain acyl-CoAs such as butyryl-CoA and hexanoyl-CoA. Can use valproyl-CoA as substrate and may play a role in controlling the metabolic flux of valproic acid in the development of toxicity of this agent.
Domains: Acyl-CoA_dh_1 (PF00441), Acyl-CoA_dh_M (PF02770), Acyl-CoA_dh_N (PF02771)

Reactions:
Acyl-CoA+acceptor = 2,3-dehydroacyl-CoA+reduced acceptor (experimental data)
2-Methylbutyryl-CoA+electron-transfer flavoprotein = (E)-2-methylbut-2-enoyl-CoA+reduced electron-transfer flavoprotein + Hydrogen Ion (experimental data)
reaction R01175 (experimental data)
Isobutyryl-CoA+Acceptor = Methacrylyl-CoA+Reduced acceptor (experimental data; R02661)
2-Methylbutyryl-CoA+Acceptor = Tiglyl-CoA+Reduced acceptor (experimental data; R03172)
reaction R04751 (experimental data)

Pathways:
2-Methyl-3-Hydroxybutryl CoA Dehydrogenase Deficiency (SMP00137); 3-Hydroxy-3-Methylglutaryl-CoA Lyase Deficiency (SMP00138); 3-hydroxyisobutyric acid dehydrogenase deficiency (SMP00521); 3-hydroxyisobutyric aciduria (SMP00522); 3-Methylcrotonyl Coa Carboxylase Deficiency Type I (SMP00237); 3-Methylglutaconic Aciduria Type I (SMP00139); 3-Methylglutaconic Aciduria Type III (SMP00140); 3-Methylglutaconic Aciduria Type IV (SMP00141); Beta-Ketothiolase Deficiency (SMP00173); Carnitine palmitoyl transferase deficiency (I) (SMP00538); Carnitine palmitoyl transferase deficiency (II) (SMP00541); Ethylmalonic Encephalopathy (SMP00181); Fatty acid Metabolism (SMP00051); fatty acid metabolism; Glutaric Aciduria Type I (SMP00185); Isobutyryl-coa dehydrogenase deficiency (SMP00523); Isovaleric acidemia (SMP00524); Isovaleric Aciduria (SMP00238); Long chain acyl-CoA dehydrogenase deficiency (LCAD) (SMP00539); Maple Syrup Urine Disease (SMP00199); Medium chain acyl-coa dehydrogenase deficiency (MCAD) (SMP00542); Methylmalonate Semialdehyde Dehydrogenase Deficiency (SMP00384); Methylmalonic Aciduria (SMP00200); mitochondrial fatty acid beta-oxidation; Propionic Acidemia (SMP00236); Short Chain Acyl CoA Dehydrogenase Deficiency (SCAD Deficiency) (SMP00235); Trifunctional protein deficiency (SMP00545); Valine, leucine and isoleucine degradation (map00280); Valine, leucine and isoleucine degradation (map00280); Valproic Acid Metabolism Pathway (SMP00635); Very-long-chain acyl coa dehydrogenase deficiency (VLCAD) (SMP00540)

Associated metabolites:
Crotonoyl-CoA; Butyryl-CoA; trans-2-Hexenoyl-CoA; Hexanoyl-CoA; FAD; Valproic acid; Methacrylyl-CoA; 2-Methylbutyryl-CoA; Isobutyryl-CoA; Tiglyl-CoA; L-Isoleucine (PMID 15615815, 16317551, 16950638); Palmityl-CoA; Heptadecanoyl CoA; Stearoyl-CoA; Eicosanoyl-CoA; Acetyl-CoA; Propionyl-CoA; Pentanoyl-CoA; Heptanoyl-CoA; Octanoyl-CoA; Nonanoyl-CoA; Decanoyl-CoA (n-C10:0CoA); Undecanoyl-CoA; Lauroyl-CoA; Tetracosanoyl-CoA; Glutaconyl-CoA; (2E)-Octenoyl-CoA; (2E)-Decenoyl-CoA; (2E)-Tetradecenoyl-CoA; 3Z-dodecenoyl-CoA; (2E)-Dodecenoyl-CoA; 2-Methylhexanoyl-CoA; Isovaleryl-CoA; Pristanoyl-CoA; Acrylyl-CoA; (2E)-Hexadecenoyl-CoA; trans-Octadec-2-enoyl-CoA; 4-ene-Valproic acid (PMID 2112956, 16344985); Hydrogen Ion; FADH

Gene Ontology:
Biological process: acyl-CoA metabolic process; fatty acid metabolic process; cellular nitrogen compound metabolic process; branched-chain amino acid catabolic process
Cellular component: mitochondrial matrix
Function: oxidoreductase activity, acting on the ch-ch group of donors; acyl-coa dehydrogenase activity; binding; catalytic activity; fad or fadh2 binding; nucleoside binding; purine nucleoside binding; adenyl nucleotide binding; oxidoreductase activity
Molecular function: electron carrier activity; acyl-CoA dehydrogenase activity; flavin adenine dinucleotide binding; short-branched-chain-acyl-CoA dehydrogenase activity
Process: metabolic process; oxidation reduction

References:
PMID 15489334, PMID 19608861, PMID 17974005, PMID 7698750, PMID 11013134, PMID 10832746, PMID 16317551